Caption: Schematic summary of some core reactions of carbon and energy metabolism relevant to modern biochemistry and possibly relevant to prebiotic chemistry. The names of the enzymes that catalyse the reactions labelled as I–VI interconnecting pyruvate, PEP and oxalacetate, as modified from , are: I, pyruvate carboxylase; II, oxalacetate decarboxylase; III, PEP synthase (or alternatively pyruvate:orthophosphate dikinase); IV, pyruvate kinase (or alternatively pyruvate:orthophosphate dikinase); V, PEP carboxylase; VI, PEP carboxykinase. Reactions that are coupled to phosphoanhydride hydrolysis in GTP (or ATP) in the modern enzymatic reactions are labelled with a small red star. The exclamation point at formyl pterin involvement points to the bioenergetic problem of energy investment at the formyl pterin synthesis step of the Wood–Ljungdahl pathway as shown in figure 1 and as elaborated in . The ‘D!’ and ‘L!’ symbols indicate the points at which product chirality sets in among organisms that use the Wood–Ljungdahl pathway (see text). The references to Fuchs, de Duve and Morowitz in the figure underscore that we are merging mutually compatible aspects concerning early biochemistry that they have stressed previously into a common framework. The split from combined energy and carbon metabolism involving thioester formation from CO2 and H2 into committed energy and carbon metabolism for early biochemical evolution, both starting from the thioester acetyl-CoA (and simpler thiol analogues, such as acetyl methyl sulphide) is indicated (see text). PGA, phosphoglycerate; TCA cycle, tricarboxylic acid cycle. X, Y and Z indicate any substrate that can be phosphorylated by the acyl phosphate bond in acetyl phosphate. The isocitrate and glyoxylate steps in the modern incomplete reverse TCA cycle are apparently missing (see text). The box at right indicates aqueous equilibria in the triose phosphate system ().
Paper: On the origin of biochemistry at an alkaline hydrothermal vent. William Martin, et al. Philos Trans R Soc Lond B Biol Sci. 2007 Oct 29;362(1486):1887-1926. PMC2442388, F3
Pathway figure: Schematic summary of some core reactions of carbon and energy metabolism relevant to modern biochemistry and possibly relevant to prebiotic chemistry
